Cpa3: innate immunity interactions
Curated in InnateDB. Organism: Mus musculus.

- Cpa3 interacts with Gata2 (physical association; Cpa3 dna). unspecified method, PMID 1744088; chromatin immunoprecipitation assay, stem cell, embryonic stem cell line, PMID 20065294
- Cpa3 interacts with Mta2 (physical association; Cpa3 dna). chromatin immunoprecipitation assay, stem cell, embryonic stem cell line, PMID 20065294
- Cpa3 interacts with Zfpm1 (physical association; Cpa3 dna). chromatin immunoprecipitation assay, stem cell, embryonic stem cell line, PMID 20065294
- Gata1 interacts with Cpa3 (physical association; Cpa3 dna). unspecified method, PMID 1744088; chromatin immunoprecipitation assay, stem cell, embryonic stem cell line, PMID 20065294